Causal activity model. Organism: Danio rerio.

1. activity of tp53 [mutant phenotype: PMID 40349461]
   is causally upstream of or within response to cold [mutant phenotype: PMID 40349461]

Gene products: tp53

Model: Response to cold enabled by tp53 Drer